# 4-(Isopropylamino)diphenylamine Predicted Metabolism Pathway new (PW175957)

Organism: Homo sapiens
Category: Metabolic

## Summary
Metabolites of 4-(Isopropylamino)diphenylamine are predicted with biotransformer.

## Proteins
Cytochrome P450 3A4 (CYP3A4, P08684)

## Compounds and other labels in the diagram
Liver

## References
PMID 35536252